estriol:NAD+ 17-oxidoreductase
KEGG reaction R04681

Equation
Estriol + NAD+ <=> 16alpha-Hydroxyestrone + NADH + H+

Compounds
  NAD+ (C00003, C21H28N7O14P2)
  NADH (C00004, C21H29N7O14P2)
  H+ (C00080, H)
  Estriol (C05141, C18H24O3)
  16alpha-Hydroxyestrone (C05300, C18H22O3)

Substrate-product pairs
  NAD+ / NADH (RC00001)
  Estriol / 16alpha-Hydroxyestrone (RC00261)

Pathways
  Steroid hormone biosynthesis (map00140)
  Metabolic pathways (map01100)

Enzymes
  17beta-estradiol 17-dehydrogenase (EC 1.1.1.62)

Orthologs
  17beta-estradiol 17-dehydrogenase (HSD17B1, K00044): human HSD17B1
  17beta-estradiol 17-dehydrogenase / very-long-chain 3-oxoacyl-CoA reductase (HSD17B12, KAR, K10251): human HSD17B12; budding yeast IFA38; Arabidopsis KCR2, KCR1
  17beta-estradiol 17-dehydrogenase / 3alpha(17beta)-hydroxysteroid dehydrogenase (NAD+) (HSD17B2, K13368): human HSD17B2
  17beta-estradiol 17-dehydrogenase / all-trans-retinol dehydrogenase (NAD+) / 3alpha(17beta)-hydroxysteroid dehydrogenase (NAD+) (HSD17B6, K13369): human HSD17B6
  17beta-estradiol 17-dehydrogenase / 3alpha(17beta)-hydroxysteroid dehydrogenase (NAD+) / 3-oxoacyl-[acyl-carrier protein] reductase alpha subunit (HSD17B8, K13370): human HSD17B8
  17beta-estradiol 17-dehydrogenase / 3beta-hydroxysteroid 3-dehydrogenase (HSD17B7, K13373): human HSD17B7
